Organism: Streptococcus pneumoniae serotype 4 (strain ATCC BAA-334 / TIGR4)

Sub-pathway: malonyl-CoA from acetyl-CoA
Step 1 of 1: Acetyl-coenzyme A carboxylase carboxyl transferase subunit alpha, gene accA (SP_0427), UniProt Q9FBB7, EC 2.1.3.15
  N(6)-carboxybiotinyl-L-lysyl-[protein] + acetyl-CoA = N(6)-biotinyl-L-lysyl-[protein] + malonyl-CoA [RHEA:54728]
  Regulation: Inhibited by pyrrolidine dione antibiotic moiramide B (CPD1).
  Location: Cytoplasm
  Function: Component of the acetyl coenzyme A carboxylase (ACC) complex. First, biotin carboxylase catalyzes the carboxylation of biotin on its carrier protein (BCCP) and then the CO(2) group is transferred by the carboxyltransferase to acetyl-CoA to form malonyl-CoA.
  Evidence for the pathway: by sequence model
Step 1 of 1: Acetyl-coenzyme A carboxylase carboxyl transferase subunit beta, gene accD (SP_0426), UniProt P0CC08, EC 2.1.3.15
  N(6)-carboxybiotinyl-L-lysyl-[protein] + acetyl-CoA = N(6)-biotinyl-L-lysyl-[protein] + malonyl-CoA [RHEA:54728]
  Cofactors: Zn(2+)
  Location: Cytoplasm
  Function: Component of the acetyl coenzyme A carboxylase (ACC) complex. Biotin carboxylase (BC) catalyzes the carboxylation of biotin on its carrier protein (BCCP) and then the CO(2) group is transferred by the transcarboxylase to acetyl-CoA to form malonyl-CoA.
  Evidence for the pathway: by sequence model

Pathway: malonyl-CoA biosynthesis (lipid metabolism) in Streptococcus pneumoniae serotype 4 (strain ATCC BAA-334 / TIGR4).
